RHEA:82495: (2R)-hydroxyoctanoate + FAD + H(+) = 2-oxooctanoate + FADH2

Left side:
- (2R)-hydroxyoctanoate: CHEBI:232387; formula C8H15O3, charge -1; SMILES CCCCCC[C@@H](O)C(=O)[O-]
- FAD [FAD(3−)]: CHEBI:57692; formula C27H30N9O15P2, charge -3; SMILES Cc1cc2nc3c(=O)[n-]c(=O)nc-3n(C[C@H](O)[C@H](O)[C@H](O)COP(=O)([O-])OP(=O)([O-])OC[C@H]3O[C@@H](n4cnc5c(N)ncnc54)[C@H](O)[C@@H]3O)c2cc1C
- H(+) [hydron]: CHEBI:15378; formula H, charge 1; SMILES [H+]
Right side:
- 2-oxooctanoate: CHEBI:176689; formula C8H13O3, charge -1; SMILES CCCCCCC(=O)C(=O)[O-]
- FADH2 [FADH2(2−)]: CHEBI:58307; formula C27H33N9O15P2, charge -2; SMILES Cc1cc2c(cc1C)N(C[C@H](O)[C@H](O)[C@H](O)COP(=O)([O-])OP(=O)([O-])OC[C@H]1O[C@@H](n3cnc4c(N)ncnc43)[C@H](O)[C@@H]1O)c1[nH]c(=O)[nH]c(=O)c1N2
Reaction SMILES (left to right): CCCCCC[C@@H](O)C(=O)[O-].CC1=CC2=C(C=C1C)N(C[C@H](O)[C@H](O)[C@H](O)COP(=O)([O-])OP(=O)([O-])OC[C@H]1O[C@@H](N3C=NC4=C3N=CN=C4N)[C@H](O)[C@@H]1O)C1=NC(=O)[N-]C(=O)C1=N2.[H+]>>CCCCCCC(=O)C(=O)[O-].CC1=CC2=C(C=C1C)N(C[C@H](O)[C@H](O)[C@H](O)COP(=O)([O-])OP(=O)([O-])OC[C@H]1O[C@@H](N3C=NC4=C3N=CN=C4N)[C@H](O)[C@@H]1O)C1=C(N2)C(=O)NC(=O)N1
Status: approved, chemically balanced.
Gene Ontology function: GO:0140174 (2R)-2-hydroxycarboxylate dehydrogenase activity
Specific form of: a (2R)-2-hydroxycarboxylate + FAD + H(+) = a 2-oxocarboxylate + FADH2 (RHEA:82511)

Enzymes curated in Swiss-Prot (3 proteins, 3 organisms):
- Mus musculus (Mouse): Ldhd, D-lactate dehydrogenase, mitochondrial (Q7TNG8; physiological direction left-to-right; experimental; PMID:37863926)
- Danio rerio (Zebrafish) (Brachydanio rerio): ldhd, D-lactate dehydrogenase, mitochondrial (F1QXM5; physiological direction left-to-right; by similarity)
- Homo sapiens (Human): LDHD, D-lactate dehydrogenase, mitochondrial (Q86WU2; physiological direction left-to-right; by similarity)

Literature: PMID:37863926
